Xanomeline tartrate (USAN)
KEGG drug D06331

Properties
  Formula: C14H23N3OS. C4H6O6
  Exact mass: 431.1726
  Mol weight: 431.51

Efficacy
  Dementia therapeutic agent, Muscarinic acetylcholine receptor agonist

Targets
  CHRM1
  CHRM4

Pathways of the targets
  Neuroactive ligand-receptor interaction (hsa04080)
  Cholinergic synapse (hsa04725)

Interactions
  Drug interaction

Class
  Neuropsychiatric agent
  DG01490  Muscarinic cholinergic receptor agonist

Classification
  Drug groups > Neuropsychiatric agent > DG01490  Muscarinic cholinergic receptor agonist > DG01300  Xanomeline
  Target-based classification of drugs > G Protein-coupled receptors > Rhodopsin family > Acetylcholine (muscarinic) > CHRM1
  Target-based classification of drugs > G Protein-coupled receptors > Rhodopsin family > Acetylcholine (muscarinic) > CHRM4

Comment
  Alzheimer's disease treatment
  Chemical structure group: DG01300
  Product (mixture): D12968<US>

Cross-references
  CAS: 152854-19-8
  PubChem: 47207988
  LigandBox: D06331
